Curated chemical-gene interactions, Comparative Toxicogenomics Database
Organism: Oryctolagus cuniculus

Interactions in context:
- CAT inhibits the reaction [[cupric chloride co-treated with the compound] results in increased abundance of Superoxides] (PMID 18097500)
- CAT protein inhibits the reaction [[cupric chloride co-treated with the compound] results in increased expression of PDE5A protein] (PMID 18097500)
- acetovanillone inhibits the reaction [[cupric chloride co-treated with the compound] results in increased expression of PDE5A protein] (PMID 18097500)
- Allopurinol inhibits the reaction [[cupric chloride co-treated with the compound] results in increased expression of PDE5A protein] (PMID 18097500)
- [cupric chloride co-treated with the compound] results in increased expression of PDE5A protein (PMID 18097500)
- diphenyleneiodonium inhibits the reaction [[cupric chloride co-treated with the compound] results in increased expression of PDE5A protein] (PMID 18097500)
- Penicillamine inhibits the reaction [[cupric chloride co-treated with the compound] results in increased expression of PDE5A protein] (PMID 18097500)
- Sildenafil Citrate inhibits the reaction [[cupric chloride co-treated with the compound] results in increased expression of PDE5A protein] (PMID 18097500)

Compound: Homocysteine (MeSH D006710)
